ADCY3
Organism: Homo sapiens
Identifier: O60266
Protein name: Adenylate cyclase type 3

Regulation collected from pathway and interaction resources:
CAMK2A (Calcium/calmodulin-dependent protein kinase type II subunit alpha) inhibits ADCY3 [KEGG, PhosphoPoint, PhosphoSite; PMID 8798667, 9768837]
CAMK2B (Calcium/calmodulin-dependent protein kinase type II subunit beta) acts on ADCY3 [PhosphoPoint, PhosphoSite; PMID 8798667, 9768837]
CAMK2D (Calcium/calmodulin-dependent protein kinase type II subunit delta) acts on ADCY3 [PhosphoPoint, PhosphoSite; PMID 8798667, 9768837]
CAMK2G (Calcium/calmodulin-dependent protein kinase type II subunit gamma) inhibits ADCY3 [HPRD, HPRD-phos, PhosphoPoint, PhosphoSite, SIGNOR, iPTMnet, phosphoELM; PMID 8798667, 9768837]
GNAS (Neuroendocrine secretory protein 55) activates ADCY3 [ACSN, KEGG, KEGG-MEDICUS, Wang; PMID 21406690, 9228084]
GNAS (Protein ALEX) activates ADCY3 [ACSN, KEGG, KEGG-MEDICUS, Wang; PMID 21406690, 9228084]
GNAS (Guanine nucleotide-binding protein G(s) subunit alpha isoforms short) activates ADCY3 [ACSN, KEGG, KEGG-MEDICUS, Wang; PMID 21406690, 9228084]
GNAS (Guanine nucleotide-binding protein G(s) subunit alpha isoforms XLas) activates ADCY3 [ACSN, KEGG, KEGG-MEDICUS, Wang; PMID 21406690, 9228084]
GNAL (Guanine nucleotide-binding protein G(olf) subunit alpha) activates ADCY3 [KEGG, SIGNOR, Wang; PMID 23817016]
MYC (Myc proto-oncogene protein) activates ADCY3 [SPIKE; PMID 17093053]
Signalling regulators without a cited paper, each activates ADCY3: CALM1, CALM2, CALM3, CALML3, CALML5, CALML6, EDN1, EDNRA, PRKCE [Wang]; PRELID3B [KEGG]
Signalling regulators without a cited paper, each inhibits ADCY3: GNAI1, GNAI2, GNAI3, GNAO1 [KEGG-MEDICUS, Wang]; GNAZ [Wang]; RGS2 [KEGG]
ESR1 (Estrogen receptor) regulates transcription of ADCY3 [HTRIdb; PMID 18414489]
TAL1 (T-cell acute lymphocytic leukemia protein 1) induces transcription of ADCY3 [HTRI, HTRIdb, DoRothEA confidence D; PMID 20028976]
hsa-miR-423-5p targets the mRNA of ADCY3 [miRTarBase; PMID 32462942]
Phosphorylation at Ser1076 by CAMK2G [HPRD, KEA, SIGNOR, phosphoELM; PMID 8798667, 9768837]; CAMK2A [KEA; PMID 8798667, 9768837]; CAMK2B [KEA; PMID 8798667, 9768837]; CAMK2D [KEA; PMID 8798667, 9768837]

Intercellular roles and location: cell surface, cell surface enzyme, intracellular, plasma membrane, receptor, transmembrane
NetPath pathways: Thyroid-stimulating hormone (TSH)